Reaction: H2O + 2-Amino-4,7-dihydroxypteridine <-> NH3 + 7-Hydroxylumazine (SABIO-RK)

unknown prokaryotic organism: pterin deaminase (EC 3.5.4.11).
  2-Amino-4,7-dihydroxypteridine + H2O => NH3 + 7-Hydroxylumazine; rate law Michaelis-Menten; recombinant; pH 8.5, 30 °C; kcat 1.05 ± 0.03 s^-1, Km(2-Amino-4,7-dihydroxypteridine) 8e-06 ± 1e-06 M, concentration(2-Amino-4,7-dihydroxypteridine) 4e-06 to 0.000116 M, kcat/Km(2-Amino-4,7-dihydroxypteridine) 1.3e+05 ± 2e+04 M^-1 s^-1
  2-Amino-4,7-dihydroxypteridine + H2O => NH3 + 7-Hydroxylumazine; rate law Michaelis-Menten; recombinant; pH 8.5, 30 °C; kcat 1.91 ± 0.06 s^-1, kcat/Km(2-Amino-4,7-dihydroxypteridine) 1.8e+04 ± 2000 M^-1 s^-1, concentration(2-Amino-4,7-dihydroxypteridine) 4e-06 to 0.000116 M, Km(2-Amino-4,7-dihydroxypteridine) 5e-05 ± 1e-05 M